Ortholog: mitochondrial genome maintenance exonuclease 1
KEGG ortholog K19465
Symbol: MGME1, DDK1
EC: 3.1.-.-

## Diseases
- Mitochondrial DNA depletion syndrome (H00469)

## Functional classification
- KEGG Orthology (KO) > Brite Hierarchies > Protein families: genetic information processing > Mitochondrial biogenesis
- Mitochondrial biogenesis > Mitochondrial DNA transcription, translation, and replication factors > Mitochondrial DNA replication factors > Mitochondrial DNA maintenance factors

## Genes in model organisms
- Homo sapiens (human): MGME1
- Mus musculus (house mouse): Mgme1
- Caenorhabditis elegans (nematode): C27H6.9
- Rattus norvegicus (rat): Mgme1
- Danio rerio (zebrafish): mgme1

## Cross-references
- GO: 0008297

## References
- Kornblum C et al. Loss-of-function mutations in MGME1 impair mtDNA replication and cause multisystemic mitochondrial disease. Nat Genet 45:214-9 (2013) doi:10.1038/ng.2501
- Szczesny RJ et al. Identification of a novel human mitochondrial endo-/exonuclease Ddk1/c20orf72 necessary for maintenance of proper 7S DNA levels. Nucleic Acids Res 41:3144-61 (2013) doi:10.1093/nar/gkt029
